# Gramicidin S
KEGG compound C11218

[Properties]
- Formula: C60H92N12O10
- Exact mass: 1140.7059
- Mol weight: 1141.45
- Sequence: 0 D-Phe  1 Pro  2 Val  3 Orn  4 Leu  (Dimer)
- Type: NRP
- Organism: Bacillus brevis (Brevibacillus brevis)
- Gene: 0 grsA [UP:P0C062]; 1-4 grsB [UP:P0C064]

[Pathways]
- Nonribosomal peptide structures (map01054)

[Cross-references]
- CAS: 113-73-5
- PubChem: 13398
- ChEBI: 5530
- J-GLOBAL: J10.597J
